iECED1_1282: penicillin breakdown
Organism: Escherichia coli ED1a
2 reactions and 3 genes.

- Penicillin G [extracellular space] ⇌ Penicillin G [periplasm]. Penicillin transport via outer membrane porin, encoded by phoE or ompF or ompC.
- 6 Aminopenicillanic acid [extracellular space] ⇌ 6 Aminopenicillanic acid [periplasm]. 6 aminopenicillanic acid transport via outer membrane porin, encoded by phoE or ompF or ompC.

Genes: phoE, ompF, ompC